Fatty acid activation in Cricetulus griseus
Subsystem of iCHOv1_DG44, a genome-scale metabolic model of Cricetulus griseus. It holds 22 reactions and 12 genes.
The model file names no subsystems; reactions are grouped by the subsystem or pathway that their identifiers have in BiGG, VMH, KEGG or MetaCyc, so a group may be only a fragment of its pathway.

- ATP + CoA + Lignoceric acid -> AMP + Lignocericyl coenzyme A + Diphosphate in the cytosol. Fatty-acid--CoA ligase, encoded by Acsl1 or Acsl5 or Acsl6 or Slc27a1 or Slc27a2 or Slc27a3 or Slc27a4 or Slc27a5 or Slc27a6.
- ATP + CoA + Tetracosapentaenoic acid, n-6 -> AMP + Diphosphate + Tetracosapentaenoyl coenzyme A, n-6 in the cytosol. Fatty-acid--CoA ligase, encoded by Slc27a1 or Slc27a2 or Slc27a3 or Slc27a4 or Slc27a5 or Slc27a6.
- ATP + CoA + Tetracosapentaenoic acid, n-3 -> AMP + Diphosphate + Tetracosapentaenoyl coenzyme A, n-3 in the cytosol. Fatty-acid--CoA ligase, encoded by Slc27a1 or Slc27a2 or Slc27a3 or Slc27a4 or Slc27a5 or Slc27a6.
- ATP + CoA + Octanoate (n-C8:0) -> AMP + Octanoyl-CoA (n-C8:0CoA) + Diphosphate in the cytosol. Fatty-acid--CoA ligase (octanoate) (EC 6.2.1.3), encoded by Acsl1 or Acsl3.
- ATP + CoA + Pentadecanoate C150 -> AMP + Diphosphate + Pentadecanoyl Coenzyme A in the cytosol. Fatty-acid--CoA ligase, encoded by Acsl1 or Acsl3 or Acsl4 or Acsl5 or Acsl6.
- ATP + CoA + Hexadecanoate (n-C16:0) -> AMP + Palmitoyl-CoA (n-C16:0CoA) + Diphosphate in the cytosol. Fatty acid  CoA ligase  hexadecanoate (EC 6.2.1.3), encoded by Acsl1 or Acsl3 or Acsl4 or Acsl5 or Acsl6 or Slc27a1 or Slc27a2 or Slc27a3 or Slc27a4 or Acsbg1.
- ATP + CoA + Hexadecenoate (n-C16:1) <-> AMP + Hexadecenoyl-CoA (n-C16:1CoA) + Diphosphate in the cytosol. Fatty acid  CoA ligase  hexadecenoate, encoded by Acsl1 or Acsl3 or Acsl4 or Acsl5 or Acsl6.
- ATP + CoA + Heptadecanoate C170 -> AMP + Heptadecanoyl coa + Diphosphate in the cytosol. Fatty-acid--CoA ligase, encoded by Acsl1 or Acsl3 or Acsl4 or Acsl5 or Acsl6.
- ATP + CoA + Octadecanoate (n-C18:0) -> AMP + Diphosphate + Stearoyl-CoA (n-C18:0CoA) in the cytosol. Fatty acid  CoA ligase  octadecanoate (EC 6.2.1.3), encoded by Acsl1 or Acsl3 or Acsl4 or Acsl5 or Acsl6 or Acsbg1.
- ATP + CoA + Vaccenic acid -> AMP + Diphosphate + Vaccenyl coenzyme A in the cytosol. Fatty-acid--CoA ligase, encoded by Acsl1 or Acsl3 or Acsl4 or Acsl5 or Acsl6 or Acsbg1 or Slc27a1 or Slc27a3 or Slc27a6.
- ATP + CoA + Elaidic acid -> AMP + Trans-Octadec-2-enoyl-CoA + Diphosphate in the cytosol. Fatty-acid--CoA ligase, encoded by Acsl1 or Acsl3 or Acsl4 or Acsl5 or Acsl6 or Acsbg1 or Slc27a1 or Slc27a3 or Slc27a6.
- ATP + CoA + Octadecenoate (n-C18:1) -> AMP + Octadecenoyl-CoA (n-C18:1CoA) + Diphosphate in the cytosol. Fatty acid  CoA ligase  octadecenoate, encoded by Acsl1 or Acsl3 or Acsl4 or Acsl5 or Acsl6 or Acsbg1 or Slc27a1 or Slc27a3 or Slc27a6.
- ATP + CoA + Linoleic acid (all cis C18:2) n-6 -> AMP + Linoleic coenzyme A + Diphosphate in the cytosol. Linoleic acid:CoA ligase (AMP-forming) (EC 6.2.1.3), encoded by Acsl1 or Acsl3 or Acsl4 or Acsl5 or Acsl6 or Acsbg1.
- ATP + CoA + Linoelaidic acid (all trans C18:2) -> AMP + Linoelaidyl coenzyme A + Diphosphate in the cytosol. Fatty-acid--CoA ligase, encoded by Acsl1 or Acsl3 or Acsl4 or Acsl5 or Acsl6 or Acsbg1.
- ATP + CoA + Gamma-linolenic acid -> AMP + Gamma-linolenoyl-CoA + Diphosphate in the cytosol. Gamma-Linolenic acid:CoA ligase (AMP-forming), encoded by Acsl1 or Acsl3 or Acsl4 or Acsl5 or Acsl6 or Acsbg1.
- ATP + CoA + Alpha-Linolenic acid, C18:3, n-3 -> AMP + Alpha-Linolenoyl-CoA + Diphosphate in the cytosol. Alpha-Linolenic acid:CoA ligase (AMP-forming) (EC 6.2.1.3), encoded by Acsl1 or Acsl3 or Acsl4 or Acsl5 or Acsl6 or Acsbg1.
- ATP + CoA + Stearidonic acid C18:4, n-3 <-> AMP + Diphosphate + Stearidonyl coenzyme A in the cytosol. Fatty-acid--CoA ligase, encoded by Acsl1 or Acsl3 or Acsl4 or Acsl5 or Acsl6.
- Arachidic acid + ATP + CoA -> AMP + Arachidyl coenzyme A + Diphosphate in the cytosol. Fatty-acid--CoA ligase, encoded by Acsl1 or Acsl3 or Acsl4 or Acsl5 or Acsl6.
- ATP + CoA + Dihomo-gamma-linolenic acid (n-6) -> AMP + Dihomo-gamma-linolenyl coenzyme A + Diphosphate in the cytosol. Fatty-acid--CoA ligase, encoded by Acsl1 or Acsl3 or Acsl4 or Acsl5 or Acsl6.
- Arachidonic acid + ATP + CoA -> AMP + C20:4-CoA + Diphosphate in the cytosol. Fatty-acid--CoA ligase (EC 6.2.1.15), encoded by Acsl1 or Acsl3 or Acsl4 or Acsl5 or Acsl6 or Acsbg1 or Slc27a6.
- ATP + CoA + Eicosatetranoic acid -> AMP + Eicosatetranoyl coenzyme A + Diphosphate in the cytosol. Fatty-acid--CoA ligase, encoded by Acsl1 or Acsl3 or Acsl4 or Acsl5 or Acsl6 or Acsbg1 or Slc27a6.
- ATP + CoA + Timnodonic acid C20:5, n-3 -> AMP + Diphosphate + Timnodonyl coenzyme A in the cytosol. Fatty-acid--CoA ligase, encoded by Acsl1 or Acsl3 or Acsl4 or Acsl6 or Acsbg1.